FHY3 regulon
Arabidopsis thaliana, ATRM (Arabidopsis Transcriptional Regulatory Map)

Regulator gene: AT3G22170, far-red elongated hypocotyls 3

Activated targets (3):
- FHY1 (AT2G37678), far-red elongated hypocotyl 1: PMID 12753585, 18715961, 11711433, 19208901, 21097709, 18033885
- ELF4 (AT2G40080), EARLY FLOWERING-like protein (DUF1313): PMID 21499259
- FHL (AT5G02200), far-red-elongated hypocotyl1-like protein: PMID 16045472, 18715961, 19208901, 21097709, 18033885
